Organism: Homo sapiens
Source: Ramilowski location, location

Members (15):
- AP2A1, AP2A2, AP2B1, AP2M1, AP2S1, AP4M1, AP4S1, CLTA, CLTB, CLTC, CLTCL1, LRP1, LRP12, LRP2, SNAP91

Category: coated pit